Target: lysine acetyltransferase 8
Class: enzyme
Family: Histone acetyltransferases (HATs)
Genes: human KAT8; mouse Kat8; rat Kat8

Ligands:
- MG149 (inhibitor, inhibition, selective; pIC50 4.3; human; PMID 22100137)
- PF-9363 (inhibitor, inhibition; pIC50 6.2; human; PMID 37557181)